Caption: A schematic representation of the arachidonic/thromboxane metabolic pathway: Arachidonic acid generated from membrane phospholipids by phospholipase A2 and phospholipase C undergoes additional enzymatic transformation by cyclooxygenases (COX-1 and COX-2) into prostaglandin and thromboxane metabolites. In platelets, Arachidonic acid (AA) is metabolized by COX-1 into prostaglandins PGG2, PGH2 and by thromboxane synthase into the bioactive thromboxane A2 (TXA2), which is a potent activator of platelet aggregation with a short half-life. TXA2 is quickly inactivated into a more stable thromboxane B2 (TXB2) and converted in the liver into an 11-dehydro-thromboxane B2 (11dhTXB2) metabolite excreted in the urine. Aspirin (ASA) irreversibly inhibits platelet COX-1 leading to decreased thromboxane-mediated platelet activation. TXA2 and 11dhTXB2 can be generated by COX-2 present in various inflammatory cells, pathway not affected by ASA.
Paper: Platelet thromboxane (11-dehydro-Thromboxane B2) and aspirin response in patients with diabetes and coronary artery disease. Luis R Lopez, et al. World J Diabetes. 2014 Apr 15;5(2):115-127. PMC3990310, F1
Pathway figure: Platelet thromboxane (11-dehydro-Thromboxane B2) and aspirin response in patients with diabetes and coronary artery disease.
